RHEA:31715: beta-amyrin + reduced [NADPH--hemoprotein reductase] + O2 = 11alpha-hydroxy-beta-amyrin + oxidized [NADPH--hemoprotein reductase] + H2O + H(+)

Left side:
- beta-amyrin [β-amyrin]: CHEBI:10352; formula C30H50O, charge 0; SMILES CC1(C)CC[C@]2(C)CC[C@]3(C)C(=CC[C@@H]4[C@@]5(C)CC[C@H](O)C(C)(C)[C@@H]5CC[C@]43C)[C@@H]2C1
- reduced [NADPH--hemoprotein reductase]: GENERIC:11964; reactive part FMNH2 (CHEBI:57618)
- O2 [dioxygen]: CHEBI:15379; formula O2, charge 0; SMILES O=O
Right side:
- 11alpha-hydroxy-beta-amyrin [11α-hydroxy-β-amyrin]: CHEBI:63177; formula C30H50O2, charge 0; SMILES CC1(C)CC[C@]2(C)CC[C@]3(C)C(=C[C@@H](O)[C@@H]4[C@@]5(C)CC[C@H](O)C(C)(C)[C@@H]5CC[C@]43C)[C@@H]2C1
- oxidized [NADPH--hemoprotein reductase]: GENERIC:11965; reactive part FMN (CHEBI:58210)
- H2O [water]: CHEBI:15377; formula H2O, charge 0; SMILES O
- H(+) [hydron]: CHEBI:15378; formula H, charge 1; SMILES [H+]
Reaction SMILES (left to right): [H][C@]12CC=C3[C@]4([H])CC(C)(C)CC[C@]4(C)CC[C@@]3(C)[C@]1(C)CC[C@@]1([H])C(C)(C)[C@@H](O)CC[C@]21C.CC1=C(C)C=C2C(=C1)NC1=C(NC(=O)NC1=O)N2C[C@H](O)[C@H](O)[C@H](O)COP(=O)([O-])[O-].O=O>>[H][C@]12[C@H](O)C=C3[C@]4([H])CC(C)(C)CC[C@]4(C)CC[C@@]3(C)[C@]1(C)CC[C@@]1([H])C(C)(C)[C@@H](O)CC[C@]21C.CC1=C(C)C=C2C(=C1)/N=C1/C(=O)[N-]C(=O)N=C1N2C[C@H](O)[C@H](O)[C@H](O)COP(=O)([O-])[O-].[H]O[H].[H+]
Status: approved, chemically balanced.
Cross-references: MetaCyc RXN-12681; KEGG R09815
Comment: RHEA:31715 part of RHEA:31711.

Enzymes curated in Swiss-Prot (1 proteins, 1 organisms):
- Glycyrrhiza uralensis (Chinese licorice) (Glycyrrhiza shiheziensis): CYP88D6, Beta-amyrin 11-oxidase (B5BSX1; experimental; PMID:18779566)

Literature: PMID:18779566
